Organism: Halorhodospira halophila (strain DSM 244 / SL1) (Ectothiorhodospira halophila (strain DSM 244 / SL1))

Sub-pathway: dUMP from dCTP (dUTP route)
Step 1 of 2: dCTP deaminase, gene dcd (Hhal_0713), UniProt A1WUY3, EC 3.5.4.13
  dCTP + H2O + H(+) = dUTP + NH4(+) [RHEA:22680]
  Evidence for the pathway: by sequence model
Step 2 of 2: Deoxyuridine 5'-triphosphate nucleotidohydrolase, gene dut (Hhal_2298), UniProt A1WZE9, EC 3.6.1.23
  dUTP + H2O = dUMP + diphosphate + H(+) [RHEA:10248]
  Cofactors: Mg(2+)
  Function: This enzyme is involved in nucleotide metabolism: it produces dUMP, the immediate precursor of thymidine nucleotides and it decreases the intracellular concentration of dUTP so that uracil cannot be incorporated into DNA.
  Evidence for the pathway: by sequence model

Pathway: dUMP biosynthesis (pyrimidine metabolism) in Halorhodospira halophila (strain DSM 244 / SL1) (Ectothiorhodospira halophila (strain DSM 244 / SL1)).
